Regulation of the TCA cycle by SIRT3 (Human)
GO-CAM causal activity model. Organism: Homo sapiens.

Activities:
1. NAD-dependent protein lysine deacetylase activity, enabled by SIRT3 [mutant phenotype: PMID 25023514]
   input: MDH2 [GO_REF:0000024]
   occurs in: mitochondrial matrix (part of XAO:0006041) [PMID 29445193]
   part of: mitochondrial fusion [PMID 36815302]
   directly negatively regulates (-) step 2 (MDH2 L-malate dehydrogenase (NAD+) activity) [mutant phenotype: PMID 25023514]

2. L-malate dehydrogenase (NAD+) activity, enabled by MDH2 [direct assay: PMID 16740313]
   (S)-malate(2-) => oxaloacetate(2-) [PMID 16740313]
   occurs in: mitochondrial matrix [PMID 38609156]
   part of: tricarboxylic acid cycle [PMID 37647199]

3. citrate synthase activity, enabled by CS [direct assay: PMID 31141475]
   input: oxaloacetate(2-) [PMID 31141475]
   occurs in: mitochondrial matrix [PMID 9543345]
   part of: tricarboxylic acid cycle [GO_REF:0000033]

Gene products: CS, MDH2, SIRT3